piericidin A (cpd26032) in ModelSEED biochemistry

formula C25H36NO4, charge -1, mass 415.0; SMILES C/C=C(\C)[C@H](O)[C@H](C)/C=C(C)/C=C/C/C(C)=C/Cc1[n-]c(OC)c(OC)c(=O)c1C; InChIKey BBLGCDSLCDDALX-LKGBESRRSA-M

MetaCyc CPD0-1233

Formed in:
- H2O [inside] + ATP [inside] + piericidin A [inside] => ADP [inside] + Phosphate [inside] + H+ [inside] + piericidin A [outside] (rxn18871, EC 3.6.3.44)